Calcium Channel Blockers
Rattus norvegicus, Comparative Toxicogenomics Database, MeSH D002121

Effects on cell and tissue processes:
- [Quinacrine co-treated with Potassium co-treated with Calcium Channel Blockers] inhibits the reaction [Cyclosporine results in increased vasoconstriction], in Kidney, Blood Vessels (PMID 2778718)
